Pathway figure: The biosynthetic pathway for fumitremorgin A
Paper: Advances in Aspergillus secondary metabolite research in the post-genomic era. James F. Sanchez, et al. Nat Prod Rep. ;29(3):351-371. PMC4568942, S8
